Pathway: NAD(+) biosynthesis
Organism: Methanosphaerula palustris (strain ATCC BAA-1556 / DSM 19958 / E1-9c)

Class: Cofactor biosynthesis

Sub-pathway: NAD(+) from nicotinamide D-ribonucleotide
Step 1 of 1: Nicotinamide-nucleotide adenylyltransferase, gene Mpal_2201, UniProt B8GDZ6, EC 2.7.7.1
  beta-nicotinamide D-ribonucleotide + ATP + H(+) = diphosphate + NAD(+) [RHEA:21360]
  Location: Cytoplasm
  Evidence for the pathway: by sequence model
